2-nitrobenzoate degradation I (MetaCyc pathway; reactions matched in BKMS-react)

1. 2-amino-3-(3-oxoprop-1-en-1-yl)but-2-enedioate = 2-aminomuconate semialdehyde + CO2
   enzyme: aminocarboxymuconate-semialdehyde decarboxylase (EC 4.1.1.45) [Homo sapiens ACMSD; Mus musculus Acmsd]
   note: natural substrates
   ids: KEGG R04323; MetaCyc AMINO-CARBOXYMUCONATE-SEMIALDEHYDE-RXN; BRENDA BR304
2. 2-aminomuconate 6-semialdehyde + NAD+ + H2O = 2-aminomuconate + NADH + H+
   enzyme: aminomuconate-semialdehyde dehydrogenase (EC 1.2.1.32) [Homo sapiens ALDH8A1; Mus musculus Aldh8a1]
   note: natural substrates
   ids: KEGG R03889; MetaCyc 1.2.1.32-RXN; BRENDA BR36778
3. o-Nitrobenzoate + 2 NADPH + 2 H+ <=> o-Hydroxylaminobenzoate + 2 NADP+ + H2O
   enzyme: no enzyme assigned;  (EC 1.7.1)
   note: nitrobenzoate nitroreductase: NbaA; natural substrates
   ids: KEGG R07727; MetaCyc RXN-8847
4. (3E)-2-oxohex-3-enedioate + H+ = (2Z)-2-hydroxypenta-2,4-dienoate + CO2
   enzyme: 2-oxo-3-hexenedioate decarboxylase (EC 4.1.1.77)
   note: natural substrates
   ids: MetaCyc 4.1.1.77-RXN
5. o-Hydroxylaminobenzoate <=> 3-Hydroxyanthranilate
   enzyme: no enzyme assigned;  (EC 5.4.99)
   note: o-hydroxylaminobenzoate mutase: NbaB; natural substrates
   ids: KEGG R07730; MetaCyc RXN-8846
6. 3-hydroxyanthranilate + O2 = 2-amino-3-carboxymuconate semialdehyde
   enzyme: 3-hydroxyanthranilate 3,4-dioxygenase (EC 1.13.11.6) [Homo sapiens HAAO; Mus musculus Haao; Saccharomyces cerevisiae S288C BNA1]
   note: natural substrates
   ids: KEGG R02665; MetaCyc 1.13.11.6-RXN; SABIO-RK 2561; BRENDA BR40468
Gene names in square brackets are Swiss-Prot proteins with that EC number.